EC 4.4.1.32: C-phycocyanin alpha-cysteine-84 phycocyanobilin lyase (BRENDA)
Reaction: [C-phycocyanin alpha-subunit]-Cys84-phycocyanobilin = apo-[C-phycocyanin alpha-subunit] + (2R,3E)-phycocyanobilin
Class: Lyases > Carbon-sulfur lyases > Carbon-sulfur lyases (only sub-subclass identified to date)
Synonyms: cpcE, CpcEF, cpcF, phycocyanobilin lyase subunit alpha, phycocyanobilin lyase subunit beta

Protein:
- Microchaete diplosiphon [Whitaker 2009]
- cpcE (P07125), cpcF (P29985) (P07125 i.e. subunit CpcE, P29985 i.e. subunit CpcF); Nostoc sp. PCC 7120 = FACHB-418 [Zhao 2017]
- cpcE (P31967), cpcF (P31968); Synechococcus sp. [Zhou 1992]
- cpcE (P73638); Synechocystis sp. [Guan 2007]
- cpcE (Q44115) (Q44115: subunit alpha (cpcE), Q44116: phycobilisome maturation protein (cpcF)); Synechococcus elongatus, Synechococcus elongatus PCC 7942 [Fairchild 1994, Bhalerao 1994, Fairchild 1992]
- cpcF (P72652), cpcE (P73638) (cpcF (P72652): subunit CpcF; cpcE (P73638): subunit CpcE); Synechocystis sp. [Tooley 2001]

Natural substrates and products:
- apo-[C-phycocyanin alpha-subunit] + (2R,3E)-phycocyanobilin -> [C-phycocyanin alpha-subunit]-Cys84-phycocyanobilin; Synechococcus elongatus, Synechococcus elongatus PCC 7942 [Fairchild 1992]

Substrates and products:
- [C-phycocyanin alpha-subunit] + phycocyanobilin -> [C-phycocyanin alpha-subunit]-Cys84-phycocyanobilin; Synechocystis sp. [Guan 2007]
- apo-[C-phycocyanin alpha-subunit] + (2R,3E)-phycocyanobilin -> [C-phycocyanin alpha-subunit]-Cys84-phycocyanobilin (the enzyme shows a preference for phycocyanobilin relative to phycoerythrobilin, both in binding affinity and in the rate of catalysis, sufficient to account for selective attachment of phycocyanobilin to the apo C-phycocyanin alpha-subunit); Synechococcus elongatus, Synechococcus elongatus PCC 7942 [Fairchild 1994]

Inhibitors (-):
- phycoerythrobilin (competitive inhibitor of (2R,3E)-phycocyanobilin addition); Synechococcus elongatus [Fairchild 1994]

Ki:
- 0.00086 mM for phycoerythrobilin (pH 8.0, 37°C); Synechococcus elongatus [Fairchild 1994]

KM:
- 0.000024 mM for (2R,3E)-phycocyanobilin (pH 8.0, 37°C); Synechococcus elongatus [Fairchild 1994]
- 0.0108 mM for apo-[C-phycocyanin alpha-subunit] (pH 8.0, 37°C); Synechococcus elongatus [Fairchild 1994]

kcat:
- 0.025 s-1 for (2R,3E)-phycocyanobilin (pH 8.0, 37°C); Synechococcus elongatus [Fairchild 1994]

Function:
- physiological function (insertion mutations in the subunits cpcE and cpcF genes, and an deletion mutation affecting both genes all lead to similar phenytopes. The strains are yellow-green in color, have doubling times approximately twice that of the wild-type strain, and fail to accumulate normal levels of phycocyanin. The strains contain substantial amounts of apparently normal phycocyanin beta subunits, while the majority of the phycocyanin alpha subunit (about 90%) does not carry a phycocyanobilin chromophore); Synechococcus sp. [Zhou 1992]
- physiological function (lyase subunit CpcF deficiency results in significant decreases in the levels of all classes of phycobilisomes. Deficiency has a limited effect on the shape of cells, but significantly impacts filament length); Microchaete diplosiphon [Whitaker 2009]

Subunits:
- dimer (1 * 29000 (CpcE) + 1 * 22000 (CpcF), SDS-PAGE; CpcE and CpcF form an enzymatically active 1:1 complex); Synechococcus elongatus [Fairchild 1994]

Molecular weight:
- 22000 Da (1 * 29000 (CpcE) + 1 * 22000 (CpcF), SDS-PAGE; CpcE and CpcF form an enzymatically active 1:1 complex); Synechococcus elongatus [Fairchild 1994]
- 29000 Da (1 * 29000 (CpcE) + 1 * 22000 (CpcF), SDS-PAGE; CpcE and CpcF form an enzymatically active 1:1 complex); Synechococcus elongatus [Fairchild 1994]

pH optimum:
- 8 (assay at); Synechococcus elongatus [Fairchild 1994]

Temperature optimum:
- 37 °C (assay at); Synechococcus elongatus [Fairchild 1994]

Crystal structure:
- structure of the heterodimer of CpcE/F at 1.89 A resolution. Both subunits are twisted, crescent-shaped alpha-solenoid structures. CpcE has 15 and CpcF 10 helices. The inner (concave) layer of CpcE (helices h2, 4, 6, 8, 10, 12, and 14) and the outer (convex) layer of CpcF (h16, 18, 20, 22, and 24) form a cavity into which the phycocyanobilin chromophore can be modeled; Nostoc sp. PCC 7120 = FACHB-418 [Zhao 2017]

Cloning:
- expression in Escherichia coli; Synechocystis sp. [Guan 2007]
- overexpression in Escherichia coli; Synechococcus elongatus [Fairchild 1992]

Purification:
- recombinant CpcE and CpcF proteins; Synechococcus elongatus [Fairchild 1994]

Application:
- synthesis (production of of a fluorescent holo-C-phycocyanin subunit alpha in Escherichia coli by construction of an expression vector containing five essential genes in charge of biosynthesis of cyanobacterial C-phycocyanin holo-alpha subunit. The vector harbors two cassettes: one cassette carries genes hox1 and pcyA required for conversion of heme to phycocyanobilin, and the other cassette carries cpcA encoding C-phycocyanin subunit alpha along with lyase subunits cpcE and cpcF both of which are necessary and sufficient for the correct addition of phycobiliprotein to CpcA. The maximum peak of absorbance spectrum is at 623 nm, and the maximum peak of fluorescence emission and excitation are at 648 and 633 nm, respectively, which are similar to those of native C-phycocyanin); Synechocystis sp. [Guan 2007]
- synthesis (reconstitution of the entire pathway for the synthesis of a fluorescent holophycobiliprotein subunit from Synechocystis sp. PCC6803 in Escherichia coli. Heme oxygenase 1 and 3Z-phycocyanobilin:ferredoxin oxidoreductase are expressed from one plasmid. Genes for the apoprotein C-phycocyanin a subunit, cpcA and the heterodimeric lyase subunit cpcE and cpcF that catalyze chromophore attachment are expressed from a second plasmid. Upon induction, recombinant Escherichia coli uses the cellular pool of heme to produce holo-CpcA with spectroscopic properties qualitatively and quantitatively similar to those of the same protein produced endogenously in cyanobacteria. About a third of the apo-CpcA is converted to holo-CpcA); Synechocystis sp. [Tooley 2001]

Names used:
- cpcE; Synechocystis sp., Synechococcus sp., Synechococcus elongatus [Guan 2007, Zhou 1992, Fairchild 1992]
- CpcEF; Synechococcus elongatus [Fairchild 1994]
- cpcF; Synechococcus sp., Synechococcus elongatus [Zhou 1992, Fairchild 1992]
- phycocyanobilin lyase subunit alpha; Synechococcus sp. [Zhou 1992]
- phycocyanobilin lyase subunit beta; Synechococcus sp. [Zhou 1992]

References:
[Tooley 2001] Tooley, A.J.; Cai, Y.A.; Glazer, A.N. Biosynthesis of a fluorescent cyanobacterial C-phycocyanin holo-a subunit in a heterologous host (2001), Proc. Natl. Acad. Sci. USA, 98, 10560-10565.
[Guan 2007] Guan, X.; Qin, S.; Su, Z.; Zhao, F.; Ge, B.; Li, F.; Tang, X. Combinational biosynthesis of a fluorescent cyanobacterial holo-alpha-phycocyanin in Escherichia coli by using one expression vector (2007), Appl. Biochem. Biotechnol., 142, 52-59.
[Whitaker 2009] Whitaker, M.; Bordowitz, J.; Montgomery, B. CpcF-dependent regulation of pigmentation and development in Fremyella diplosiphon (2009), Biochem. Biophys. Res. Commun., 389, 602-606.
[Zhou 1992] Zhou, J.; Gasparich, G.; Stirewalt, V.; De Lorimier, R.; Bryant, D. The cpcE and cpcF genes of Synechococcus sp. PCC 7002: Construction and phenotypic characterization of interposon mutants (1992), J. Biol. Chem., 267, 16138-16145.
[Fairchild 1994] Fairchild, C.D.; Glazer, A.N. Oligomeric structure, enzyme kinetics, and substrate specificity of the phycocyanin alpha subunit phycocyanobilin lyase (1994), J. Biol. Chem., 269, 8686-8694.
[Bhalerao 1994] Bhalerao, R.P.; Lind, L.K.; Gustafsson, P. Cloning of the cpcE and cpcF genes from Synechococcus sp. PCC 6301 and their inactivation in Synechococcus sp. PCC 7942 (1994), Plant Mol. Biol., 26, 313-326.
[Fairchild 1992] Fairchild, C.D.; Zhao, J.; Zhou, J.; Colson, S.E.; Bryant, D.A.; Glazer, A.N. Phycocyanin alpha-subunit phycocyanobilin lyase (1992), Proc. Natl. Acad. Sci. USA, 89, 7017-7021.
[Zhao 2017] Zhao, C.; Hoeppner, A.; Xu, Q.Z.; Gaertner, W.; Scheer, H.; Zhou, M.; Zhao, K.H. Structures and enzymatic mechanisms of phycobiliprotein lyases CpcE/F and PecE/F (2017), Proc. Natl. Acad. Sci. USA, 114, 13170-13175 .